Kinetic measurements of one enzymatic reaction
Rhodococcus erythropolis: NDMA-dependent alcohol dehydrogenase (EC 1.1.99.36).
  - forward direction; rate law Allosteric feedback inhibition; pH 7, 20 °C; concentration(N,N-Dimethyl-4-nitrosoaniline) 2.8e-05 M, Vmax 5.667e-05 mol s^-1 g^-1, Km(Cinnamyl alcohol) 3.6e-06 M, concentration(Cinnamyl alcohol) 1e-06 to 0.2 M, Vmax/Km(Cinnamyl alcohol) 1.578e+04 s^-1 g^-1, Ki(Cinnamyl alcohol) 0.00018 M

Reaction: Cinnamyl alcohol + N,N-Dimethyl-4-nitrosoaniline <-> Cinnamaldehyde + 4-(Hydroxylamino)-N,N-dimethylaniline (SABIO-RK)